Stathmin 1 signaling pathway
Stathmin 1 in normal and malignant hematopoiesis. João Agostinho Machado-Neto, et al. BMB Rep. 2014 Dec;47(12):660-665. PMC4345509, F2

Stathmin 1 signaling pathway. Cyclin-dependent kinases (CDKs), Mitogen-activated protein kinases (MAPKs), phosphoinositide 3-kinase (PI3K), Aurora kinase B (AURKB), Protein kinase A (PKA), and Ca2+/calmodulin-dependent protein kinases (CamKs) phosphorylate Stathmin 1 at serine sites and modulate its association with alpha/beta-tubulin heterodimers. Protein phosphatase 2A (PP2A), Protein phosphatase 2B (PP2B) and Phosphoprotein phosphatase 1 (PP1) dephosphorylate Stathmin 1. The alternation in the phosphorylation and dephosphorylation status of Stathmin 1 contributes to the regulation of microtubule dynamics. Abbreviations: TKR, tyrosine kinase receptor; P, phosphorylation; Ac, acetylation.
